# PPHLN1
Organism: Homo sapiens

Complexes listed under this subunit:
PPHLN1 x2, TASOR [PDB; PDB:6swg]
HUSH complex: PPHLN1, MPHOSPH8, TASOR [CORUM, ComplexPortal; PMID 14755292, 33144593, 26022416]